Pathway figure: From Olive Tree to Treatment: Nano-Delivery Systems for Enhancing Oleuropein’s Health Benefits
Paper: From Olive Tree to Treatment: Nano-Delivery Systems for Enhancing Oleuropein’s Health Benefits. Maha Nasr, et al. Pharmaceuticals (Basel). 2025 Apr;18(4). PMC12030431, F2

Caption: Metabolic pathway of oleuropein
